TRNA modification in Yersinia pseudotuberculosis serotype IB (strain PB1/+)

Class: tRNA modification

Member: tRNA-cytidine(32) 2-sulfurtransferase, gene ttcA (YPTS_2330), UniProt B2K5E0, EC 2.8.1.-
  cytidine(32) in tRNA + S-sulfanyl-L-cysteinyl-[cysteine desulfurase] + AH2 + ATP => 2-thiocytidine(32) in tRNA + L-cysteinyl-[cysteine desulfurase] + A + AMP + diphosphate + H(+) [RHEA:57048]
  Cofactors: Mg(2+), [4Fe-4S] cluster
  Location: Cytoplasm
  Evidence for the pathway: by sequence model
Member: Sulfur carrier protein TusA, gene tusA (YPTS_0229), UniProt B2K098
  Location: Cytoplasm
  Function: Sulfur carrier protein involved in sulfur trafficking in the cell. Part of a sulfur-relay system required for 2-thiolation during synthesis of 2-thiouridine of the modified wobble base 5-methylaminomethyl-2-thiouridine (mnm(5)s(2)U) in tRNA. Interacts with IscS and stimulates its cysteine desulfurase activity. Accepts an activated sulfur from IscS, which is then transferred to TusD, and thus determines the direction of sulfur flow from IscS to 2-thiouridine formation. Also appears to be involved in sulfur transfer for the biosynthesis of molybdopterin.
  Evidence for the pathway: by sequence model
